# Levallorphan
KEGG compound C07069

Properties:
* Formula: C19H25NO
* Exact mass: 283.1936
* Mol weight: 283.41

Cross-references:
* CAS: 152-02-3
* PubChem: 9281
* NIKKAJI: J5.863G
